Tissue-specific gene regulatory network of the top KDs in psoriasis
Multi-omics integration reveals molecular networks and regulators of psoriasis. Yuqi Zhao, et al. BMC Syst Biol. 2019;13:8. PMC6332659, F3

Tissue-specific gene regulatory network of the top KDs in psoriasis. Panel (a) and (b) show the first level skin (a) and blood (b) subnetworks for top KDs derived from wKDA. The genes are colored according to the common processes associated with psoriasis in both GWAS and EWAS. The bigger nodes are the top KDs. Nodes with red outlines are known genes in the IL23/IL17 immune positive control pathway

Text mining of the figure suggests these Homo sapiens genes: GAB1, CBL, EGFR, GRB2, CHUK, REL, BAD, NFKB2, MCL1, LCK, NFKBIA, LYN, ACTB, TNFAIP3, TIMP1, IL10RA, MYC, GNL3, CLTB, CTSS, THYN1, CYCS, VIM, C3, HLA-F, HLA-E, CD74, HLA-A, IKZF1, HLA-DRB1, BBS4, TNFSF10, YBX1, IL15, HSDL1, LGMN, CCL18, SELPLG, TNFRSF14, TAPBP, TRAF1, CSF1R, CD81, HLA-G, PLEKHO2, PSME1, IL18, SRGN, FAS, HLA-C, CD14, CD48, GZMA, CYBB, BIRC3, CTSH, HLA-DQB1, CD3E, CD247, IL1B, TNFRSF25, ZAP70, TECR, F2R, LTB, CD6, CD27, C2, VEGFA, TRADD, TRAC, PSMD1, CD33, RAB31, CD2, IL16, FITM2, IFI30, C6
